# 1,3-beta-D-Galactosyl-N-acetyl-D-glucosaminyl-R
KEGG compound C04656
Also called: beta-D-Galactosyl-(1->3)-N-acetyl-D-glucosaminyl-R; beta-D-Galactosyl-(1->3)-N-acetyl-beta-D-glucosaminyl-R

[Properties]
  Formula: C14H24NO11R

[Reactions]
  GDP-L-fucose + 1,3-beta-D-Galactosyl-N-acetyl-D-glucosaminyl-R <=> GDP + 1,3-beta-D-Galactosyl-(alpha-1,4-L-fucosyl)-N-acetyl-D-glucosaminyl-R (R04553, EC 2.4.1.65)
  UDP-alpha-D-galactose + N-Acetyl-beta-D-glucosaminide <=> UDP + 1,3-beta-D-Galactosyl-N-acetyl-D-glucosaminyl-R (R11714, EC 2.4.1.86)

[Comment]
  Generic compound in reaction hierarchy

[Cross-references]
  PubChem: 7242
